Curated chemical-gene interactions, Comparative Toxicogenomics Database (part 9 of 10)
Organism: Homo sapiens

- [the compound co-treated with 4-(5-benzo(1,3)dioxol-5-yl-4-pyridin-2-yl-1H-imidazol-2-yl)benzamide co-treated with FGF2 protein] results in increased expression of PPA2 protein (PMID 37664457)
- [the compound co-treated with 4-(5-benzo(1,3)dioxol-5-yl-4-pyridin-2-yl-1H-imidazol-2-yl)benzamide co-treated with FGF2 protein] results in increased expression of PPIL1 protein (PMID 37664457)
- [the compound co-treated with 4-(5-benzo(1,3)dioxol-5-yl-4-pyridin-2-yl-1H-imidazol-2-yl)benzamide co-treated with FGF2 protein] results in increased expression of PPME1 protein (PMID 37664457)
- [the compound co-treated with 4-(5-benzo(1,3)dioxol-5-yl-4-pyridin-2-yl-1H-imidazol-2-yl)benzamide co-treated with FGF2 protein] results in increased expression of PPP1CB protein (PMID 37664457)
- [the compound co-treated with 4-(5-benzo(1,3)dioxol-5-yl-4-pyridin-2-yl-1H-imidazol-2-yl)benzamide co-treated with FGF2 protein] results in increased expression of PPP1R7 protein (PMID 37664457)
- [the compound co-treated with 4-(5-benzo(1,3)dioxol-5-yl-4-pyridin-2-yl-1H-imidazol-2-yl)benzamide co-treated with FGF2 protein] results in increased expression of PRAF2 protein (PMID 37664457)
- [the compound co-treated with 4-(5-benzo(1,3)dioxol-5-yl-4-pyridin-2-yl-1H-imidazol-2-yl)benzamide co-treated with FGF2 protein] results in increased expression of PRCP protein (PMID 37664457)
- [the compound co-treated with 4-(5-benzo(1,3)dioxol-5-yl-4-pyridin-2-yl-1H-imidazol-2-yl)benzamide co-treated with FGF2 protein] results in increased expression of PRDX2 protein (PMID 37664457)
- [the compound co-treated with 4-(5-benzo(1,3)dioxol-5-yl-4-pyridin-2-yl-1H-imidazol-2-yl)benzamide co-treated with FGF2 protein] results in increased expression of PRKAR2A protein (PMID 37664457)
- [the compound co-treated with 4-(5-benzo(1,3)dioxol-5-yl-4-pyridin-2-yl-1H-imidazol-2-yl)benzamide co-treated with FGF2 protein] results in increased expression of PRKAR2B protein (PMID 37664457)
- [the compound co-treated with 4-(5-benzo(1,3)dioxol-5-yl-4-pyridin-2-yl-1H-imidazol-2-yl)benzamide co-treated with FGF2 protein] results in increased expression of PRKCSH protein (PMID 37664457)
- [the compound co-treated with 4-(5-benzo(1,3)dioxol-5-yl-4-pyridin-2-yl-1H-imidazol-2-yl)benzamide co-treated with FGF2 protein] results in increased expression of PRKDC protein (PMID 37664457)
- [the compound co-treated with 4-(5-benzo(1,3)dioxol-5-yl-4-pyridin-2-yl-1H-imidazol-2-yl)benzamide co-treated with FGF2 protein] results in increased expression of PRKRA protein (PMID 37664457)
- [the compound co-treated with 4-(5-benzo(1,3)dioxol-5-yl-4-pyridin-2-yl-1H-imidazol-2-yl)benzamide co-treated with FGF2 protein] results in increased expression of PRPF19 protein (PMID 37664457)
- [the compound co-treated with 4-(5-benzo(1,3)dioxol-5-yl-4-pyridin-2-yl-1H-imidazol-2-yl)benzamide co-treated with FGF2 protein] results in increased expression of PRPF31 protein (PMID 37664457)
- [the compound co-treated with 4-(5-benzo(1,3)dioxol-5-yl-4-pyridin-2-yl-1H-imidazol-2-yl)benzamide co-treated with FGF2 protein] results in increased expression of PRPS1 protein (PMID 37664457)
- [the compound co-treated with 4-(5-benzo(1,3)dioxol-5-yl-4-pyridin-2-yl-1H-imidazol-2-yl)benzamide co-treated with FGF2 protein] results in increased expression of PRPSAP1 protein (PMID 37664457)
- [the compound co-treated with 4-(5-benzo(1,3)dioxol-5-yl-4-pyridin-2-yl-1H-imidazol-2-yl)benzamide co-treated with FGF2 protein] results in increased expression of PRPSAP2 protein (PMID 37664457)
- [the compound co-treated with 4-(5-benzo(1,3)dioxol-5-yl-4-pyridin-2-yl-1H-imidazol-2-yl)benzamide co-treated with FGF2 protein] results in increased expression of PRSS23 protein (PMID 37664457)
- [the compound co-treated with 4-(5-benzo(1,3)dioxol-5-yl-4-pyridin-2-yl-1H-imidazol-2-yl)benzamide co-treated with FGF2 protein] results in increased expression of PRTG protein (PMID 37664457)
- [the compound co-treated with 4-(5-benzo(1,3)dioxol-5-yl-4-pyridin-2-yl-1H-imidazol-2-yl)benzamide co-treated with FGF2 protein] results in increased expression of PRXL2A protein (PMID 37664457)
- [the compound co-treated with 4-(5-benzo(1,3)dioxol-5-yl-4-pyridin-2-yl-1H-imidazol-2-yl)benzamide co-treated with FGF2 protein] results in increased expression of PSAP protein (PMID 37664457)
- [the compound co-treated with 4-(5-benzo(1,3)dioxol-5-yl-4-pyridin-2-yl-1H-imidazol-2-yl)benzamide co-treated with FGF2 protein] results in increased expression of PSMD10 protein (PMID 37664457)
- [the compound co-treated with 4-(5-benzo(1,3)dioxol-5-yl-4-pyridin-2-yl-1H-imidazol-2-yl)benzamide co-treated with FGF2 protein] results in increased expression of PSPC1 protein (PMID 37664457)
- [the compound co-treated with 4-(5-benzo(1,3)dioxol-5-yl-4-pyridin-2-yl-1H-imidazol-2-yl)benzamide co-treated with FGF2 protein] results in increased expression of PTBP2 protein (PMID 37664457)
- [the compound co-treated with 4-(5-benzo(1,3)dioxol-5-yl-4-pyridin-2-yl-1H-imidazol-2-yl)benzamide co-treated with FGF2 protein] results in increased expression of PTP4A2 protein (PMID 37664457)
- [the compound co-treated with 4-(5-benzo(1,3)dioxol-5-yl-4-pyridin-2-yl-1H-imidazol-2-yl)benzamide co-treated with FGF2 protein] results in increased expression of PTPRF protein (PMID 37664457)
- [the compound co-treated with 4-(5-benzo(1,3)dioxol-5-yl-4-pyridin-2-yl-1H-imidazol-2-yl)benzamide co-treated with FGF2 protein] results in increased expression of PTPRZ1 protein (PMID 37664457)
- [the compound co-treated with 4-(5-benzo(1,3)dioxol-5-yl-4-pyridin-2-yl-1H-imidazol-2-yl)benzamide co-treated with FGF2 protein] results in increased expression of PXDN protein (PMID 37664457)
- [the compound co-treated with 4-(5-benzo(1,3)dioxol-5-yl-4-pyridin-2-yl-1H-imidazol-2-yl)benzamide co-treated with FGF2 protein] results in increased expression of PYGB protein (PMID 37664457)
- [the compound co-treated with 4-(5-benzo(1,3)dioxol-5-yl-4-pyridin-2-yl-1H-imidazol-2-yl)benzamide co-treated with FGF2 protein] results in increased expression of QDPR protein (PMID 37664457)
- [the compound co-treated with 4-(5-benzo(1,3)dioxol-5-yl-4-pyridin-2-yl-1H-imidazol-2-yl)benzamide co-treated with FGF2 protein] results in increased expression of QKI protein (PMID 37664457)
- [the compound co-treated with 4-(5-benzo(1,3)dioxol-5-yl-4-pyridin-2-yl-1H-imidazol-2-yl)benzamide co-treated with FGF2 protein] results in increased expression of QPRT protein (PMID 37664457)
- [the compound co-treated with 4-(5-benzo(1,3)dioxol-5-yl-4-pyridin-2-yl-1H-imidazol-2-yl)benzamide co-treated with FGF2 protein] results in increased expression of RAB14 protein (PMID 37664457)
- [the compound co-treated with 4-(5-benzo(1,3)dioxol-5-yl-4-pyridin-2-yl-1H-imidazol-2-yl)benzamide co-treated with FGF2 protein] results in increased expression of RAB2A protein (PMID 37664457)
- [the compound co-treated with 4-(5-benzo(1,3)dioxol-5-yl-4-pyridin-2-yl-1H-imidazol-2-yl)benzamide co-treated with FGF2 protein] results in increased expression of RAB2B protein (PMID 37664457)
- [the compound co-treated with 4-(5-benzo(1,3)dioxol-5-yl-4-pyridin-2-yl-1H-imidazol-2-yl)benzamide co-treated with FGF2 protein] results in increased expression of RAB5B protein (PMID 37664457)
- [the compound co-treated with 4-(5-benzo(1,3)dioxol-5-yl-4-pyridin-2-yl-1H-imidazol-2-yl)benzamide co-treated with FGF2 protein] results in increased expression of RAB8A protein (PMID 37664457)
- [the compound co-treated with 4-(5-benzo(1,3)dioxol-5-yl-4-pyridin-2-yl-1H-imidazol-2-yl)benzamide co-treated with FGF2 protein] results in increased expression of RABL6 protein (PMID 37664457)
- [the compound co-treated with 4-(5-benzo(1,3)dioxol-5-yl-4-pyridin-2-yl-1H-imidazol-2-yl)benzamide co-treated with FGF2 protein] results in increased expression of RAD23B protein (PMID 37664457)
- [the compound co-treated with 4-(5-benzo(1,3)dioxol-5-yl-4-pyridin-2-yl-1H-imidazol-2-yl)benzamide co-treated with FGF2 protein] results in increased expression of RAE1 protein (PMID 37664457)
- [the compound co-treated with 4-(5-benzo(1,3)dioxol-5-yl-4-pyridin-2-yl-1H-imidazol-2-yl)benzamide co-treated with FGF2 protein] results in increased expression of RALY protein (PMID 37664457)
- [the compound co-treated with 4-(5-benzo(1,3)dioxol-5-yl-4-pyridin-2-yl-1H-imidazol-2-yl)benzamide co-treated with FGF2 protein] results in increased expression of RBBP4 protein (PMID 37664457)
- [the compound co-treated with 4-(5-benzo(1,3)dioxol-5-yl-4-pyridin-2-yl-1H-imidazol-2-yl)benzamide co-treated with FGF2 protein] results in increased expression of RBBP7 protein (PMID 37664457)
- [the compound co-treated with 4-(5-benzo(1,3)dioxol-5-yl-4-pyridin-2-yl-1H-imidazol-2-yl)benzamide co-treated with FGF2 protein] results in increased expression of RBM22 protein (PMID 37664457)
- [the compound co-treated with 4-(5-benzo(1,3)dioxol-5-yl-4-pyridin-2-yl-1H-imidazol-2-yl)benzamide co-treated with FGF2 protein] results in increased expression of RBM3 protein (PMID 37664457)
- [the compound co-treated with 4-(5-benzo(1,3)dioxol-5-yl-4-pyridin-2-yl-1H-imidazol-2-yl)benzamide co-treated with FGF2 protein] results in increased expression of RCN1 protein (PMID 37664457)
- [the compound co-treated with 4-(5-benzo(1,3)dioxol-5-yl-4-pyridin-2-yl-1H-imidazol-2-yl)benzamide co-treated with FGF2 protein] results in increased expression of RCN2 protein (PMID 37664457)
- [the compound co-treated with 4-(5-benzo(1,3)dioxol-5-yl-4-pyridin-2-yl-1H-imidazol-2-yl)benzamide co-treated with FGF2 protein] results in increased expression of RDX protein (PMID 37664457)
- [the compound co-treated with 4-(5-benzo(1,3)dioxol-5-yl-4-pyridin-2-yl-1H-imidazol-2-yl)benzamide co-treated with FGF2 protein] results in increased expression of RFC4 protein (PMID 37664457)
- [the compound co-treated with 4-(5-benzo(1,3)dioxol-5-yl-4-pyridin-2-yl-1H-imidazol-2-yl)benzamide co-treated with FGF2 protein] results in increased expression of RFC5 protein (PMID 37664457)
- [the compound co-treated with 4-(5-benzo(1,3)dioxol-5-yl-4-pyridin-2-yl-1H-imidazol-2-yl)benzamide co-treated with FGF2 protein] results in increased expression of RGMA protein (PMID 37664457)
- [the compound co-treated with 4-(5-benzo(1,3)dioxol-5-yl-4-pyridin-2-yl-1H-imidazol-2-yl)benzamide co-treated with FGF2 protein] results in increased expression of RHEB protein (PMID 37664457)
- [the compound co-treated with 4-(5-benzo(1,3)dioxol-5-yl-4-pyridin-2-yl-1H-imidazol-2-yl)benzamide co-treated with FGF2 protein] results in increased expression of RNF2 protein (PMID 37664457)
- [the compound co-treated with 4-(5-benzo(1,3)dioxol-5-yl-4-pyridin-2-yl-1H-imidazol-2-yl)benzamide co-treated with FGF2 protein] results in increased expression of RNH1 protein (PMID 37664457)
- [the compound co-treated with 4-(5-benzo(1,3)dioxol-5-yl-4-pyridin-2-yl-1H-imidazol-2-yl)benzamide co-treated with FGF2 protein] results in increased expression of RO60 protein (PMID 37664457)
- [the compound co-treated with 4-(5-benzo(1,3)dioxol-5-yl-4-pyridin-2-yl-1H-imidazol-2-yl)benzamide co-treated with FGF2 protein] results in increased expression of RPA1 protein (PMID 37664457)
- [the compound co-treated with 4-(5-benzo(1,3)dioxol-5-yl-4-pyridin-2-yl-1H-imidazol-2-yl)benzamide co-treated with FGF2 protein] results in increased expression of RPA2 protein (PMID 37664457)
- [the compound co-treated with 4-(5-benzo(1,3)dioxol-5-yl-4-pyridin-2-yl-1H-imidazol-2-yl)benzamide co-treated with FGF2 protein] results in increased expression of RPA3 protein (PMID 37664457)
- [the compound co-treated with 4-(5-benzo(1,3)dioxol-5-yl-4-pyridin-2-yl-1H-imidazol-2-yl)benzamide co-treated with FGF2 protein] results in increased expression of RPRD1B protein (PMID 37664457)
- [the compound co-treated with 4-(5-benzo(1,3)dioxol-5-yl-4-pyridin-2-yl-1H-imidazol-2-yl)benzamide co-treated with FGF2 protein] results in increased expression of RPS27L protein (PMID 37664457)
- [the compound co-treated with 4-(5-benzo(1,3)dioxol-5-yl-4-pyridin-2-yl-1H-imidazol-2-yl)benzamide co-treated with FGF2 protein] results in increased expression of RRM1 protein (PMID 37664457)
- [the compound co-treated with 4-(5-benzo(1,3)dioxol-5-yl-4-pyridin-2-yl-1H-imidazol-2-yl)benzamide co-treated with FGF2 protein] results in increased expression of RSF1 protein (PMID 37664457)
- [the compound co-treated with 4-(5-benzo(1,3)dioxol-5-yl-4-pyridin-2-yl-1H-imidazol-2-yl)benzamide co-treated with FGF2 protein] results in increased expression of RSRC2 protein (PMID 37664457)
- [the compound co-treated with 4-(5-benzo(1,3)dioxol-5-yl-4-pyridin-2-yl-1H-imidazol-2-yl)benzamide co-treated with FGF2 protein] results in increased expression of RTCB protein (PMID 37664457)
- [the compound co-treated with 4-(5-benzo(1,3)dioxol-5-yl-4-pyridin-2-yl-1H-imidazol-2-yl)benzamide co-treated with FGF2 protein] results in increased expression of RTF1 protein (PMID 37664457)
- [the compound co-treated with 4-(5-benzo(1,3)dioxol-5-yl-4-pyridin-2-yl-1H-imidazol-2-yl)benzamide co-treated with FGF2 protein] results in increased expression of RTN3 protein (PMID 37664457)
- [the compound co-treated with 4-(5-benzo(1,3)dioxol-5-yl-4-pyridin-2-yl-1H-imidazol-2-yl)benzamide co-treated with FGF2 protein] results in increased expression of RUFY3 protein (PMID 37664457)
- [the compound co-treated with 4-(5-benzo(1,3)dioxol-5-yl-4-pyridin-2-yl-1H-imidazol-2-yl)benzamide co-treated with FGF2 protein] results in increased expression of SAE1 protein (PMID 37664457)
- [the compound co-treated with 4-(5-benzo(1,3)dioxol-5-yl-4-pyridin-2-yl-1H-imidazol-2-yl)benzamide co-treated with FGF2 protein] results in increased expression of SARM1 protein (PMID 37664457)
- [the compound co-treated with 4-(5-benzo(1,3)dioxol-5-yl-4-pyridin-2-yl-1H-imidazol-2-yl)benzamide co-treated with FGF2 protein] results in increased expression of SART3 protein (PMID 37664457)
- [the compound co-treated with 4-(5-benzo(1,3)dioxol-5-yl-4-pyridin-2-yl-1H-imidazol-2-yl)benzamide co-treated with FGF2 protein] results in increased expression of SCARB2 protein (PMID 37664457)
- [the compound co-treated with 4-(5-benzo(1,3)dioxol-5-yl-4-pyridin-2-yl-1H-imidazol-2-yl)benzamide co-treated with FGF2 protein] results in increased expression of SCCPDH protein (PMID 37664457)
- [the compound co-treated with 4-(5-benzo(1,3)dioxol-5-yl-4-pyridin-2-yl-1H-imidazol-2-yl)benzamide co-treated with FGF2 protein] results in increased expression of SCP2 protein (PMID 37664457)
- [the compound co-treated with 4-(5-benzo(1,3)dioxol-5-yl-4-pyridin-2-yl-1H-imidazol-2-yl)benzamide co-treated with FGF2 protein] results in increased expression of SCRIB protein (PMID 37664457)
- [the compound co-treated with 4-(5-benzo(1,3)dioxol-5-yl-4-pyridin-2-yl-1H-imidazol-2-yl)benzamide co-treated with FGF2 protein] results in increased expression of SCRN1 protein (PMID 37664457)
- [the compound co-treated with 4-(5-benzo(1,3)dioxol-5-yl-4-pyridin-2-yl-1H-imidazol-2-yl)benzamide co-treated with FGF2 protein] results in increased expression of SDCBP protein (PMID 37664457)
- [the compound co-treated with 4-(5-benzo(1,3)dioxol-5-yl-4-pyridin-2-yl-1H-imidazol-2-yl)benzamide co-treated with FGF2 protein] results in increased expression of SDSL protein (PMID 37664457)
- [the compound co-treated with 4-(5-benzo(1,3)dioxol-5-yl-4-pyridin-2-yl-1H-imidazol-2-yl)benzamide co-treated with FGF2 protein] results in increased expression of SEC22B protein (PMID 37664457)
- [the compound co-treated with 4-(5-benzo(1,3)dioxol-5-yl-4-pyridin-2-yl-1H-imidazol-2-yl)benzamide co-treated with FGF2 protein] results in increased expression of SEC23A protein (PMID 37664457)
- [the compound co-treated with 4-(5-benzo(1,3)dioxol-5-yl-4-pyridin-2-yl-1H-imidazol-2-yl)benzamide co-treated with FGF2 protein] results in increased expression of SEC24C protein (PMID 37664457)
- [the compound co-treated with 4-(5-benzo(1,3)dioxol-5-yl-4-pyridin-2-yl-1H-imidazol-2-yl)benzamide co-treated with FGF2 protein] results in increased expression of SEC31A protein (PMID 37664457)
- [the compound co-treated with 4-(5-benzo(1,3)dioxol-5-yl-4-pyridin-2-yl-1H-imidazol-2-yl)benzamide co-treated with FGF2 protein] results in increased expression of SELENBP1 protein (PMID 37664457)
- [the compound co-treated with 4-(5-benzo(1,3)dioxol-5-yl-4-pyridin-2-yl-1H-imidazol-2-yl)benzamide co-treated with FGF2 protein] results in increased expression of SELENOH protein (PMID 37664457)
- [the compound co-treated with 4-(5-benzo(1,3)dioxol-5-yl-4-pyridin-2-yl-1H-imidazol-2-yl)benzamide co-treated with FGF2 protein] results in increased expression of SEPTIN11 protein (PMID 37664457)
- [the compound co-treated with 4-(5-benzo(1,3)dioxol-5-yl-4-pyridin-2-yl-1H-imidazol-2-yl)benzamide co-treated with FGF2 protein] results in increased expression of SEPTIN2 protein (PMID 37664457)
- [the compound co-treated with 4-(5-benzo(1,3)dioxol-5-yl-4-pyridin-2-yl-1H-imidazol-2-yl)benzamide co-treated with FGF2 protein] results in increased expression of SEPTIN3 protein (PMID 37664457)
- [the compound co-treated with 4-(5-benzo(1,3)dioxol-5-yl-4-pyridin-2-yl-1H-imidazol-2-yl)benzamide co-treated with FGF2 protein] results in increased expression of SEPTIN7 protein (PMID 37664457)
- [the compound co-treated with 4-(5-benzo(1,3)dioxol-5-yl-4-pyridin-2-yl-1H-imidazol-2-yl)benzamide co-treated with FGF2 protein] results in increased expression of SEPTIN8 protein (PMID 37664457)
- [the compound co-treated with 4-(5-benzo(1,3)dioxol-5-yl-4-pyridin-2-yl-1H-imidazol-2-yl)benzamide co-treated with FGF2 protein] results in increased expression of SFPQ protein (PMID 37664457)
- [the compound co-treated with 4-(5-benzo(1,3)dioxol-5-yl-4-pyridin-2-yl-1H-imidazol-2-yl)benzamide co-treated with FGF2 protein] results in increased expression of SFRP1 protein (PMID 37664457)
- [the compound co-treated with 4-(5-benzo(1,3)dioxol-5-yl-4-pyridin-2-yl-1H-imidazol-2-yl)benzamide co-treated with FGF2 protein] results in increased expression of SFRP2 protein (PMID 37664457)
- [the compound co-treated with 4-(5-benzo(1,3)dioxol-5-yl-4-pyridin-2-yl-1H-imidazol-2-yl)benzamide co-treated with FGF2 protein] results in increased expression of SFXN1 protein (PMID 37664457)
- [the compound co-treated with 4-(5-benzo(1,3)dioxol-5-yl-4-pyridin-2-yl-1H-imidazol-2-yl)benzamide co-treated with FGF2 protein] results in increased expression of SGTA protein (PMID 37664457)
- [the compound co-treated with 4-(5-benzo(1,3)dioxol-5-yl-4-pyridin-2-yl-1H-imidazol-2-yl)benzamide co-treated with FGF2 protein] results in increased expression of SH3BGRL3 protein (PMID 37664457)
- [the compound co-treated with 4-(5-benzo(1,3)dioxol-5-yl-4-pyridin-2-yl-1H-imidazol-2-yl)benzamide co-treated with FGF2 protein] results in increased expression of SH3BGRL protein (PMID 37664457)
- [the compound co-treated with 4-(5-benzo(1,3)dioxol-5-yl-4-pyridin-2-yl-1H-imidazol-2-yl)benzamide co-treated with FGF2 protein] results in increased expression of SIN3A protein (PMID 37664457)
- [the compound co-treated with 4-(5-benzo(1,3)dioxol-5-yl-4-pyridin-2-yl-1H-imidazol-2-yl)benzamide co-treated with FGF2 protein] results in increased expression of SKIC8 protein (PMID 37664457)
- [the compound co-treated with 4-(5-benzo(1,3)dioxol-5-yl-4-pyridin-2-yl-1H-imidazol-2-yl)benzamide co-treated with FGF2 protein] results in increased expression of SLC25A24 protein (PMID 37664457)
- [the compound co-treated with 4-(5-benzo(1,3)dioxol-5-yl-4-pyridin-2-yl-1H-imidazol-2-yl)benzamide co-treated with FGF2 protein] results in increased expression of SLC44A2 protein (PMID 37664457)
- [the compound co-treated with 4-(5-benzo(1,3)dioxol-5-yl-4-pyridin-2-yl-1H-imidazol-2-yl)benzamide co-treated with FGF2 protein] results in increased expression of SMARCE1 protein (PMID 37664457)
- [the compound co-treated with 4-(5-benzo(1,3)dioxol-5-yl-4-pyridin-2-yl-1H-imidazol-2-yl)benzamide co-treated with FGF2 protein] results in increased expression of SMCHD1 protein (PMID 37664457)
- [the compound co-treated with 4-(5-benzo(1,3)dioxol-5-yl-4-pyridin-2-yl-1H-imidazol-2-yl)benzamide co-treated with FGF2 protein] results in increased expression of SMOC1 protein (PMID 37664457)
- [the compound co-treated with 4-(5-benzo(1,3)dioxol-5-yl-4-pyridin-2-yl-1H-imidazol-2-yl)benzamide co-treated with FGF2 protein] results in increased expression of SNAP29 protein (PMID 37664457)
- [the compound co-treated with 4-(5-benzo(1,3)dioxol-5-yl-4-pyridin-2-yl-1H-imidazol-2-yl)benzamide co-treated with FGF2 protein] results in increased expression of SNX12 protein (PMID 37664457)
- [the compound co-treated with 4-(5-benzo(1,3)dioxol-5-yl-4-pyridin-2-yl-1H-imidazol-2-yl)benzamide co-treated with FGF2 protein] results in increased expression of SNX1 protein (PMID 37664457)
- [the compound co-treated with 4-(5-benzo(1,3)dioxol-5-yl-4-pyridin-2-yl-1H-imidazol-2-yl)benzamide co-treated with FGF2 protein] results in increased expression of SNX2 protein (PMID 37664457)
- [the compound co-treated with 4-(5-benzo(1,3)dioxol-5-yl-4-pyridin-2-yl-1H-imidazol-2-yl)benzamide co-treated with FGF2 protein] results in increased expression of SNX3 protein (PMID 37664457)
- [the compound co-treated with 4-(5-benzo(1,3)dioxol-5-yl-4-pyridin-2-yl-1H-imidazol-2-yl)benzamide co-treated with FGF2 protein] results in increased expression of SOD1 protein (PMID 37664457)
- [the compound co-treated with 4-(5-benzo(1,3)dioxol-5-yl-4-pyridin-2-yl-1H-imidazol-2-yl)benzamide co-treated with FGF2 protein] results in increased expression of SOD2 protein (PMID 37664457)
- [the compound co-treated with 4-(5-benzo(1,3)dioxol-5-yl-4-pyridin-2-yl-1H-imidazol-2-yl)benzamide co-treated with FGF2 protein] results in increased expression of SOX1 mRNA (PMID 37664457)
- [the compound co-treated with 4-(5-benzo(1,3)dioxol-5-yl-4-pyridin-2-yl-1H-imidazol-2-yl)benzamide co-treated with FGF2 protein] results in increased expression of SOX2 mRNA (PMID 37664457)
- [the compound co-treated with 4-(5-benzo(1,3)dioxol-5-yl-4-pyridin-2-yl-1H-imidazol-2-yl)benzamide co-treated with FGF2 protein] results in increased expression of SOX2 protein (PMID 37664457)
- [the compound co-treated with 4-(5-benzo(1,3)dioxol-5-yl-4-pyridin-2-yl-1H-imidazol-2-yl)benzamide co-treated with FGF2 protein] results in increased expression of SP3 protein (PMID 37664457)
- [the compound co-treated with 4-(5-benzo(1,3)dioxol-5-yl-4-pyridin-2-yl-1H-imidazol-2-yl)benzamide co-treated with FGF2 protein] results in increased expression of SPARC protein (PMID 37664457)
- [the compound co-treated with 4-(5-benzo(1,3)dioxol-5-yl-4-pyridin-2-yl-1H-imidazol-2-yl)benzamide co-treated with FGF2 protein] results in increased expression of SPC25 protein (PMID 37664457)
- [the compound co-treated with 4-(5-benzo(1,3)dioxol-5-yl-4-pyridin-2-yl-1H-imidazol-2-yl)benzamide co-treated with FGF2 protein] results in increased expression of SRI protein (PMID 37664457)
- [the compound co-treated with 4-(5-benzo(1,3)dioxol-5-yl-4-pyridin-2-yl-1H-imidazol-2-yl)benzamide co-treated with FGF2 protein] results in increased expression of SRP9 protein (PMID 37664457)
- [the compound co-treated with 4-(5-benzo(1,3)dioxol-5-yl-4-pyridin-2-yl-1H-imidazol-2-yl)benzamide co-treated with FGF2 protein] results in increased expression of SRR protein (PMID 37664457)
- [the compound co-treated with 4-(5-benzo(1,3)dioxol-5-yl-4-pyridin-2-yl-1H-imidazol-2-yl)benzamide co-treated with FGF2 protein] results in increased expression of SRSF3 protein (PMID 37664457)
- [the compound co-treated with 4-(5-benzo(1,3)dioxol-5-yl-4-pyridin-2-yl-1H-imidazol-2-yl)benzamide co-treated with FGF2 protein] results in increased expression of SRSF5 protein (PMID 37664457)
- [the compound co-treated with 4-(5-benzo(1,3)dioxol-5-yl-4-pyridin-2-yl-1H-imidazol-2-yl)benzamide co-treated with FGF2 protein] results in increased expression of SRSF6 protein (PMID 37664457)
- [the compound co-treated with 4-(5-benzo(1,3)dioxol-5-yl-4-pyridin-2-yl-1H-imidazol-2-yl)benzamide co-treated with FGF2 protein] results in increased expression of SRSF7 protein (PMID 37664457)
- [the compound co-treated with 4-(5-benzo(1,3)dioxol-5-yl-4-pyridin-2-yl-1H-imidazol-2-yl)benzamide co-treated with FGF2 protein] results in increased expression of SRSF9 protein (PMID 37664457)
- [the compound co-treated with 4-(5-benzo(1,3)dioxol-5-yl-4-pyridin-2-yl-1H-imidazol-2-yl)benzamide co-treated with FGF2 protein] results in increased expression of STAM protein (PMID 37664457)
- [the compound co-treated with 4-(5-benzo(1,3)dioxol-5-yl-4-pyridin-2-yl-1H-imidazol-2-yl)benzamide co-treated with FGF2 protein] results in increased expression of STMN1 protein (PMID 37664457)
- [the compound co-treated with 4-(5-benzo(1,3)dioxol-5-yl-4-pyridin-2-yl-1H-imidazol-2-yl)benzamide co-treated with FGF2 protein] results in increased expression of STOML2 protein (PMID 37664457)
- [the compound co-treated with 4-(5-benzo(1,3)dioxol-5-yl-4-pyridin-2-yl-1H-imidazol-2-yl)benzamide co-treated with FGF2 protein] results in increased expression of SUCLG1 protein (PMID 37664457)
- [the compound co-treated with 4-(5-benzo(1,3)dioxol-5-yl-4-pyridin-2-yl-1H-imidazol-2-yl)benzamide co-treated with FGF2 protein] results in increased expression of SUGP2 protein (PMID 37664457)
- [the compound co-treated with 4-(5-benzo(1,3)dioxol-5-yl-4-pyridin-2-yl-1H-imidazol-2-yl)benzamide co-treated with FGF2 protein] results in increased expression of SYNE2 protein (PMID 37664457)
- [the compound co-treated with 4-(5-benzo(1,3)dioxol-5-yl-4-pyridin-2-yl-1H-imidazol-2-yl)benzamide co-treated with FGF2 protein] results in increased expression of TAGLN3 protein (PMID 37664457)
- [the compound co-treated with 4-(5-benzo(1,3)dioxol-5-yl-4-pyridin-2-yl-1H-imidazol-2-yl)benzamide co-treated with FGF2 protein] results in increased expression of TARDBP protein (PMID 37664457)
- [the compound co-treated with 4-(5-benzo(1,3)dioxol-5-yl-4-pyridin-2-yl-1H-imidazol-2-yl)benzamide co-treated with FGF2 protein] results in increased expression of TBCB protein (PMID 37664457)
- [the compound co-treated with 4-(5-benzo(1,3)dioxol-5-yl-4-pyridin-2-yl-1H-imidazol-2-yl)benzamide co-treated with FGF2 protein] results in increased expression of TBCD protein (PMID 37664457)
- [the compound co-treated with 4-(5-benzo(1,3)dioxol-5-yl-4-pyridin-2-yl-1H-imidazol-2-yl)benzamide co-treated with FGF2 protein] results in increased expression of TCAF1 protein (PMID 37664457)
- [the compound co-treated with 4-(5-benzo(1,3)dioxol-5-yl-4-pyridin-2-yl-1H-imidazol-2-yl)benzamide co-treated with FGF2 protein] results in increased expression of TERF2IP protein (PMID 37664457)
- [the compound co-treated with 4-(5-benzo(1,3)dioxol-5-yl-4-pyridin-2-yl-1H-imidazol-2-yl)benzamide co-treated with FGF2 protein] results in increased expression of TFG protein (PMID 37664457)
- [the compound co-treated with 4-(5-benzo(1,3)dioxol-5-yl-4-pyridin-2-yl-1H-imidazol-2-yl)benzamide co-treated with FGF2 protein] results in increased expression of TF protein (PMID 37664457)
- [the compound co-treated with 4-(5-benzo(1,3)dioxol-5-yl-4-pyridin-2-yl-1H-imidazol-2-yl)benzamide co-treated with FGF2 protein] results in increased expression of THUMPD1 protein (PMID 37664457)
- [the compound co-treated with 4-(5-benzo(1,3)dioxol-5-yl-4-pyridin-2-yl-1H-imidazol-2-yl)benzamide co-treated with FGF2 protein] results in increased expression of THUMPD3 protein (PMID 37664457)
- [the compound co-treated with 4-(5-benzo(1,3)dioxol-5-yl-4-pyridin-2-yl-1H-imidazol-2-yl)benzamide co-treated with FGF2 protein] results in increased expression of TIA1 protein (PMID 37664457)
- [the compound co-treated with 4-(5-benzo(1,3)dioxol-5-yl-4-pyridin-2-yl-1H-imidazol-2-yl)benzamide co-treated with FGF2 protein] results in increased expression of TIPRL protein (PMID 37664457)
- [the compound co-treated with 4-(5-benzo(1,3)dioxol-5-yl-4-pyridin-2-yl-1H-imidazol-2-yl)benzamide co-treated with FGF2 protein] results in increased expression of TKFC protein (PMID 37664457)

Compound: LDN 193189 (MeSH C554430)
